MNXR160573: Phosphatidyl glycerol phosphate phosphatase

Reaction: Phosphatidyl glycerol(plasmodium) + phosphate = Phosphatidyl glycerophsophate(plasmodium) + H2O
Not balanced or not checked.
Compounds:
- Phosphatidyl glycerol(plasmodium) (MNXM1093950; biggM:pglyc_pf_16_0_18_1)
- phosphate (MNXM9; chebi:43474), HO4P, charge -2, SMILES [H]OP(=O)([O-])[O-]
- Phosphatidyl glycerophsophate(plasmodium) (MNXM1093957; biggM:pgp_pf_16_0_18_1)
- H2O (WATER; mnx:WATER), H2O, charge 0, SMILES [H]O[H]

The same reaction in each source database:
- BiGG PGPP_pf (Phosphatidyl glycerol phosphate phosphatase): Phosphate + Phosphatidyl glycerol(plasmodium) = H2O H2O + Phosphatidyl glycerophsophate(plasmodium)
